4-fluorobenzoic acid
Homo sapiens, Comparative Toxicogenomics Database, MeSH C022893

Interactions in context:
- ALB protein binds to and affects the transport of 4-fluorobenzoic acid (PMID 8831264)
